Reaction: Undecaprenol-diphosphate-glucose + UMP = UDP-alpha-D-glucose + Undecaprenyl phosphate
Not balanced or not checked.
Compounds:
- Undecaprenol-diphosphate-glucose (MNXM1094400; biggM:udcpgl)
- UMP (MNXM1104823; chebi:57865), C9H11N2O9P, charge -2, SMILES O=C1C=CN([C@@H]2O[C@H](COP(=O)([O-])[O-])[C@@H](O)[C@H]2O)C(=O)N1
- UDP-alpha-D-glucose (MNXM1364019; chebi:58885), C15H22N2O17P2, charge -2, SMILES O=C1C=CN([C@@H]2O[C@H](COP(=O)([O-])OP(=O)([O-])O[C@H]3O[C@H](CO)[C@@H](O)[C@H](O)[C@H]3O)[C@@H](O)[C@H]2O)C(=O)N1
- Undecaprenyl phosphate (MNXM733031; biggM:udcpp), C55H90O4P, charge -1, SMILES CC(C)=CCCC(C)=CCCC(C)=CCCC(C)=CCCC(C)=CCCC(C)=CCCC(C)=CCCC(C)=CCCC(C)=CCCC(C)=CCCC(C)=CCOP(=O)([O-])O

The same reaction in each source database:
- BiGG: UMP C9H11N2O9P + Undecaprenol-diphosphate-glucose = Undecaprenyl phosphate + UDPglucose

Names: Undecaprenyl-phosphate glucose phosphotransferase

Source identifiers: BiGG UDPGPT
MetaNetX MNXR163202
